Grid2 (glutamate ionotropic receptor delta type subunit 2)
Rattus norvegicus, PhosphoSitePlus regulatory sites

Protein type: Channel, calcium; Channel, ligand-gated; Membrane protein, integral; Membrane protein, multi-pass
UniProt: Q63226

Modified sites with a known effect (1):
- S945 phosphorylation: QTLSRTLsAKAASGF | function: molecular association, regulation | protein binding: AIP1 (induced) | PMID 12589829
